xylan biosynthesis

Organism: Arabidopsis thaliana
Source: AraCyc 15.0

Reactions in order:
1. UDP-α-D-xylose + a (1→4)-β-D-xylan => UDP + a (1→4)-β-D-xylan (EC 2.4.2.24; RXN-9104)
   enzyme: xylosyltransferase, encoded by AT4G36890.1, AT2G37090.1; evidence: experimental, PMID 17944810
   enzyme: 1,4-β-D-xylan synthase, encoded by AT4G38190.1, AT5G16910.1, AT1G27600.1, AT3G03050.1, AT5G62910.1, AT2G33100.1, AT3G48070.2, AT5G67230.1, AT1G32180.1; evidence: computational
   enzyme: α-xylosyltransferase, encoded by AT1G80525.1; evidence: computational
   enzyme: non-crystalline β-glucan synthase, encoded by AT1G02730.1; located in Golgi apparatus
2. UDP-α-D-glucuronate + a (1→4)-β-D-xylan => a glucuronoxylan + UDP (EC 2.4.1; RXN-9094)
   no enzyme is linked to this step in the database
3. UDP-β-L-arabinopyranose + a (1→4)-β-D-xylan => an arabinoxylan + UDP (EC 2.4.2; RXN-9093)
   no enzyme is linked to this step in the database
   follows step 1

Genes (13): IRX14, CSLD4, CSLD2, IRX9-L, CSLD3, AT1G80525, AT5G62910, CSLD1, CSLD5, AT3G48070, IRX14-L, IRX9, CSLD6

Identifier: PWY-5800
Pathway class: Secondary Cell Wall
Linked pathways: UDP-α-D-xylose -> UDP-D-xylose biosynthesis
Evidence: experimental
References: PMID 17944810

Summary:
Xylans are a major group of hemicellulose present in the plant cell wall especially in the secondary cell wall and considered to be the second most abundant biopolymer in the plant kingdom. They consist of an β-(1- 4) linked D-xylosyl back bone partially substituted on C2 or C3 position with α- linked L-arabinose or acetyl esters or 4-O-methyl D-glucuronate or D-glucuronate. The ratio and type of substitution vary from plant to plant and even between cell types with in the same plant. While the primary cell walls of dicot plants have α-D-glucuronate (GlcA) and/or 4-O-methyl-α-D-glucuronate (4-O-Me-GlcA) residues as at O-2 of one out of every 6 to 12 xylosyl residue, the xylans in primary walls of grasses have abundant α-L-arabinofuranosyl side chains attached through (1-3) and (1-2) linkages and have only a small amount of glucuronosyl side chains[PMID 11469588].
